Simplified diagram of the Wnt/Beta-catenin pathway
Current Research on the Control Mechanisms of Cell Survival and Proliferation as Potential Interaction Sites with Pentacyclic Triterpenoids in Ovarian Cancer. Arkadiusz Orchel, et al. Int J Mol Sci. 2025 Dec;26(23). PMC12691802, F13

Simplified diagram of the Wnt/β-catenin pathway. In the absence of Wnt ligands, β-catenin is targeted for phosphorylation and proteasomal degradation by the destruction complex composed of APC, Axin, CK1α, and GSK3β. Upon Wnt binding to Fzd receptors and LRP5/6 co-receptors, the destruction complex is inhibited, allowing β-catenin stabilization and nuclear translocation. Nuclear β-catenin associates with TCF/LEF transcription factors replacing Groucho/TLE to activate target gene expression. The arrow indicates a stimulating effect

Automatic matches of the figure's words to Homo sapiens gene names (unchecked): APC, MYC, CCND1, MMP7
